6-phospho-beta-D-glucosaminyl-(1->4)-N-acetyl-D-glucosamine (cpd47344) in ModelSEED biochemistry

formula C14H26N2O13P, charge -1, mass 461.339; SMILES CC(=O)N[C@H]1C(O)O[C@H](CO)[C@@H](O[C@@H]2O[C@H](COP(=O)([O-])[O-])[C@@H](O)[C@H](O)[C@H]2[NH3+])[C@@H]1O; InChIKey ODQCCOQWIPTREB-UEVOBBHASA-M

Synonyms: N-monoacetylchitobiose 6-phosphate; GlcN6P-GlcNAc

MetaCyc CPD0-2705

Formed in:
- H2O + chitobiose-6-phosphate <=> Acetate + 6-phospho-beta-D-glucosaminyl-(1->4)-N-acetyl-D-glucosamine (rxn57129)
Consumed in:
- H2O + 6-phospho-beta-D-glucosaminyl-(1->4)-N-acetyl-D-glucosamine <=> N-Acetyl-D-glucosamine + D-Glucosamine phosphate (rxn58964)